Text mining of the figure suggests these Homo sapiens genes: INS, GRB2, IRS1, IRS2, GRB10, RHEB, TSC2, TSC1, ERBB3, IGF1R

Caption: Feedback inhibition mediated by the PI3K/AKT/mTOR pathway. Pathway cross-talk and inhibitory feedback circuits induced by activated components of the PI3K/AKT/mTOR pathway are shown. Pathway connections that represent mechanisms of negative feedback are denoted by a red line. Disruption of the feedback circuits by inhibitor treatment can alter the effectiveness of drug therapy. Transcriptional events that occur downstream from S6K and FOXO are also indicated.
Paper: Complexity in the signaling network: insights from the use of targeted inhibitors in cancer therapy. Jeremy S. Logue, et al. Genes Dev. 2012 Apr 1;26(7):641-650. PMC3323875, F3
Pathway figure: Feedback inhibition mediated by the PI3K/AKT/mTOR pathway
